Category: mRNA splicing
Organism: Homo sapiens
Source: UniProt keyword, keyword

Members (303):
- AAR2, ACIN1, AFF2, AKAP17A, AKAP8L, ALYREF, AQR, ARB2A, ARGLU1, ARL6IP4, ARMC7, ARVCF, BCAS2, BRDT, BUD13, BUD31, C1QBP, C9orf78, CACTIN, CASC3, CCAR2, CD2BP2, CDC40, CDC5L, CDK12, CDK13, CELF1, CELF3, CELF4, CENATAC, CIR1, CLASRP, CLNS1A, CRIPT, CRNKL1, CTNNBL1, CWC15, CWC22, CWC25, DCPS, DDX17, DDX20, DDX23, DDX39A, DDX39B, DDX41, DDX46, DDX47, DDX5, DHX15
- DHX16, DHX35, DHX38, DHX8, DHX9, ECD, EFTUD2, EIF4A3, ELAVL4, ESRP1, ESRP2, ESS2, FAM50A, FMR1, FRG1, GCFC2, GEMIN2, GEMIN4, GEMIN5, GEMIN6, GEMIN7, GEMIN8, GPKOW, HABP4, HNRNPA1, HNRNPA1L2, HNRNPA2B1, HNRNPA3, HNRNPC, HNRNPF, HNRNPH1, HNRNPK, HNRNPM, HNRNPR, HNRNPU, HOXB-AS3, HSPA8, HTATSF1, IK, ISY1, IVNS1ABP, IWS1, JMJD6, KHDC4, KHSRP, LARP7, LGALS3, LSM1, LSM10, LSM2
- LSM3, LSM4, LSM5, LSM6, LSM7, LSM8, LUC7L3, MAGOH, MAGOHB, MBNL1, MBNL2, MBNL3, MFAP1, MTREX, NCBP1, NCBP2, NOL3, NONO, NOVA1, NOVA2, NRDE2, NSRP1, PABPC1, PHF5A, PLRG1, PNN, PPIE, PPIH, PPIL1, PPIL2, PPIL3, PPP1R8, PPP4R2, PPWD1, PQBP1, PRKRIP1, PRP4K, PRPF18, PRPF19, PRPF3, PRPF31, PRPF38A, PRPF38B, PRPF39, PRPF4, PRPF40A, PRPF40B, PRPF6, PRPF8, PTBP1
- PTBP2, PTBP3, PUF60, PUS1, PUS7, QKI, RALY, RBFOX1, RBFOX2, RBFOX3, RBM10, RBM11, RBM15B, RBM17, RBM20, RBM22, RBM23, RBM24, RBM25, RBM28, RBM38, RBM39, RBM4, RBM47, RBM48, RBM4B, RBM5, RBM8A, RBMX, RBMX2, RBMXL1, RBMY1A1, RBMY1B, RBMY1C, RBMY1D, RBMY1E, RBMY1F, RNF113A, RNPC3, RNPS1, RPUSD4, RRP1B, RSRC1, SAP18, SART1, SART3, SCAF1, SCAF11, SCNM1, SDE2
- SF1, SF3A1, SF3A2, SF3A3, SF3B1, SF3B2, SF3B3, SF3B4, SF3B5, SF3B6, SFPQ, SFSWAP, SLU7, SMN1, SMNDC1, SMU1, SNIP1, SNRNP200, SNRNP25, SNRNP27, SNRNP35, SNRNP40, SNRNP48, SNRPA, SNRPA1, SNRPB, SNRPB2, SNRPD1, SNRPD2, SNRPD3, SNRPE, SNRPF, SNRPG, SNRPGP15, SNU13, SNW1, SON, SREK1, SREK1IP1, SRPK1, SRPK2, SRRM1, SRRM2, SRRM4, SRSF1, SRSF10, SRSF11, SRSF12, SRSF2, SRSF3
- SRSF4, SRSF5, SRSF6, SRSF7, SRSF8, SRSF9, SRSP, STRAP, SUGP1, SUGP2, SUPT6H, SYF2, SYNCRIP, TARDBP, TFIP11, THOC1, THOC2, THOC3, THOC5, THOC6, THOC7, THRAP3, TIA1, TRA2A, TRA2B, TSSC4, TTF2, TXNL4A, TXNL4B, U2AF1, U2AF1L4, U2AF2, USP39, USP49, VIRMA, WBP11, WBP4, WDR83, WTAP, XAB2, YBX1, YJU2, YTHDC1, ZC3H13, ZCCHC8, ZCRB1, ZMAT2, ZMAT5, ZNF326, ZNF830
- ZPR1, ZRANB2, ZRSR2